Androstenedione
Xenopus laevis, Comparative Toxicogenomics Database, MeSH D000735

Androstenedione binds to protein:
- AR, PGR.L (PMID 17021048)

Interactions in context:
- Androstenedione inhibits the reaction [[6-fluorotestosterone co-treated with Norgestrel] binds to and results in increased activity of AR.L protein] (PMID 33049310)
- CYP17A1 protein affects the chemical synthesis of Androstenedione (PMID 15640159)
- Androstenedione binds to and results in increased activity of ESR1.L protein (PMID 33049310)
- Androstenedione binds to and results in increased activity of ESR2.L protein (PMID 33049310)

Effects on cell and tissue processes:
- 1,2-diphenoxyethane inhibits the reaction [Androstenedione results in increased oocyte maturation], in Oocytes (PMID 29205417)
- 2-ethoxyethanol inhibits the reaction [Androstenedione results in increased oocyte maturation], in Oocytes (PMID 29205417)
- Androstenedione results in increased oocyte maturation, in Oocytes (PMID 29205417)
- ethylene glycol monopropyl ether inhibits the reaction [Androstenedione results in increased oocyte maturation], in Oocytes (PMID 29205417)
- [Flutamide co-treated with phenoxyethanol] inhibits the reaction [Androstenedione results in increased oocyte maturation], in Oocytes (PMID 29205417)
- methyl cellosolve inhibits the reaction [Androstenedione results in increased oocyte maturation], in Oocytes (PMID 29205417)
- phenoxyethanol inhibits the reaction [Androstenedione results in increased oocyte maturation], in Oocytes (PMID 29205417)
- propylene phenoxetol inhibits the reaction [Androstenedione results in increased oocyte maturation], in Oocytes (PMID 29205417)
